L-Glutamyl-Peptides (cpd27364) in ModelSEED biochemistry

formula C5H8NO3R, charge 0; SMILES *C(=O)[C@@H]([NH3+])CCC(=O)[O-]

Synonyms: (2S)-2-ammonio-4-carboxylatobutanoyl; (2S)-2-azaniumyl-4-carboxylatobutanoyl; L-glutamyl group; L-glutamyl group zwitterion; a [protein] N-terminal L-glutamate; an N-terminal L-glutamyl-[protein]

MetaCyc L-Glutamyl-Peptides; ChEBI 64721

Formed in:
- H2O + L-Glutaminyl-Peptides <=> NH3 + L-Glutamyl-Peptides (rxn42650, EC 3.5.1.122)
Consumed in:
- H2O + L-Glutamyl-Peptides <=> L-Glutamate + 2 H+ + Peptides (rxn18037, EC 3.4.11.7)
- Charged-ARG-tRNAs + L-Glutamyl-Peptides <=> H+ + ARG-tRNAs (rxn45105)
- Charged-LEU-tRNAs + L-Glutamyl-Peptides <=> LEU-tRNAs + N-terminal-L-leucyl-L-glutamyl-Protein (rxn47841)